Oxalate degradation in Escherichia coli O1:K1 / APEC

Class: Metabolic intermediate degradation

Sub-pathway: CO(2) and formate from oxalate
Step 1 of 2: Formyl-CoA:oxalate CoA-transferase, gene frc (Ecok1_22970), UniProt A1ADQ1, EC 2.8.3.16
  formyl-CoA + oxalate = oxalyl-CoA + formate [RHEA:16545]
  Evidence for the pathway: by sequence model
